Organism: Homo sapiens
EC: 3.6.5.-
Location: Cytoplasmic
General function: Involved in GTPase activity
Domains: GTP_EFTU (PF00009), GTP_EFTU_D2 (PF03144), EFG_C (PF00679)

## Associated metabolites
Guanosine triphosphate; Guanosine diphosphate; Phosphate; Water

## Gene Ontology
Function: nucleotide binding; gtpase activity; gtp binding; guanyl ribonucleotide binding; guanyl nucleotide binding; nucleoside-triphosphatase activity; purine nucleotide binding; pyrophosphatase activity; hydrolase activity, acting on acid anhydrides, in phosphorus-containing anhydrides; hydrolase activity, acting on acid anhydrides; hydrolase activity; catalytic activity; binding

## References
PMID 14702039, PMID 19608861, PMID 17974005, PMID 16572171

Protein: Elongation factor Tu GTP-binding domain-containing protein 1 (gene EFTUD1, UniProt Q7Z2Z2, HMDBP08384, locus 15q25.2); also called Protein FAM42A